Reaction: 3'-Keto-3'-deoxy-ATP <=> 3'-Keto-3'-deoxy-AMP + Diphosphate
KEGG reaction R05669

Equation:
3'-Keto-3'-deoxy-ATP <=> 3'-Keto-3'-deoxy-AMP + Diphosphate

Compounds:
Diphosphate (C00013, H4P2O7)
3'-Keto-3'-deoxy-ATP (C07024, C10H14N5O13P3)
3'-Keto-3'-deoxy-AMP (C07025, C10H12N5O7P)

Substrate-product pairs:
3'-Keto-3'-deoxy-ATP / 3'-Keto-3'-deoxy-AMP (RC00002)

Pathways:
Biosynthesis of various antibiotics (map00998)
Metabolic pathways (map01100)
Biosynthesis of secondary metabolites (map01110)

Modules:
Puromycin biosynthesis, ATP => puromycin (M00889)

Enzymes:
(EC 3.-.-.-)

Orthologs:
puromycin biosynthesis protein Pur7 (pur7, K12629)

Comment:
Pur7
Ref. 1. The Journal of Biological chemistry; vol.271, No.3, Jan 19,
pp.1579-1590, 1996
